Ligand: Cad89D
Organism: Drosophila melanogaster
Protein name: Cadherin-89D

Receptors in cell-cell communication lists:
Cad89D (Cadherin-89D): listed by FlyPhoneDB2; other; high rank; annotation